Paper: PMC10242753
Pathway figure: The BiCl3-Mediated Silyl-Prins Cyclization of Vinylsilyl Alcohols
